Coenzyme A biosynthesis in Mycobacterium marinum (strain ATCC BAA-535 / M)

Class: Cofactor biosynthesis

Sub-pathway: CoA from (R)-pantothenate
Step 1 of 5: Pantothenate kinase, gene coaA (MMAR_4376), UniProt B2HT62, EC 2.7.1.33
  (R)-pantothenate + ATP = (R)-4'-phosphopantothenate + ADP + H(+) [RHEA:16373]
  Location: Cytoplasm
  Evidence for the pathway: by sequence model
Step 1 of 5: Type III pantothenate kinase, gene coaX (MMAR_5103), UniProt B2HJ44, EC 2.7.1.33
  (R)-pantothenate + ATP = (R)-4'-phosphopantothenate + ADP + H(+) [RHEA:16373]
  Cofactors: NH4(+), K(+)
  Location: Cytoplasm
  Evidence for the pathway: by sequence model
Step 4 of 5: Phosphopantetheine adenylyltransferase, gene coaD (MMAR_1751), UniProt B2HIK6, EC 2.7.7.3
  (R)-4'-phosphopantetheine + ATP + H(+) = 3'-dephospho-CoA + diphosphate [RHEA:19801]
  Cofactors: Mg(2+)
  Location: Cytoplasm
  Function: Reversibly transfers an adenylyl group from ATP to 4'-phosphopantetheine, yielding dephospho-CoA (dPCoA) and pyrophosphate.
  Evidence for the pathway: by sequence model
